The Transcription-coupled TREX/TAP Nuclear mRNA Export Complex (TREX) Family (TC 3.A.22)
============================================================

Transporter Classification Database family. Class 3: Primary Active Transporters; subclass 3.A: P-P-bond-hydrolysis-driven transporters.

Although the vast majority of pre-mRNAs in higher eukaryotes contain introns, 5% of human protein-coding genes do not (Shabalina et al., 2010). These intronless mRNAs encode proteins of critical importance, including the histones, the c-Jun proto-oncoprotein, and the antiviral IFN proteins. In addition, many viral genes lack introns. Studies over the past several years have revealed that splicing is not only essential for removing introns but also plays roles in other steps in gene expression because of functional coupling among the different steps. For example, splicing is coupled to RNA polymerase II (RNAP II) transcription, 3′ end formation, mRNA stability, mRNA export, translation, and cytoplasmic localization of mRNA (Cramer et al., 2001). mRNAs generated by splicing are both more stable and more efficiently exported to the cytoplasm than their cDNA transcript counterparts (Reed and Hurt, 2002). A polyadenylation signal, TREX mRNA export components, and the mRNA export receptor TAP are required for accumulation of the naturally intronless mRNAs in the cytoplasm. Lei et al. (Lei et al., 2011) concluded that naturally intronless mRNAs contain specific sequences that result in efficient packaging into the TREX mRNA export complex supplant the splicing requirement for efficient mRNA export.

Some of the yeast TREX export complex components are distantly related to the vertebrate Nuclear mRNA Exporter (mRNA-E) family (3.A.18), and some are found in the Nuclear Pore Complex (NPC) family (1.I.1).

The reaction catalyzed by the TRER export system is:

mRNA (nucleus) → mRNA (cytoplasm)